Type: protein
Organism: Homo sapiens

Targets:
1. [this protein] destabilizes YBX1 by ubiquitination. PMID 18851979
2. [this protein] destabilizes ZBTB38 by ubiquitination. PMID 24726359

Regulator: RBBP6
Identifier: Q7Z6E9
Protein name: E3 ubiquitin-protein ligase RBBP6